ERK signaling
Dual effects of active ERK in cancer: A potential target for enhancing radiosensitivity. Yinliang Lu, et al. Oncol Lett. 2020 Aug;20(2):993-1000. PMC7377092, F1

ERK signaling. The ERK signaling pathway can be stimulated by ionizing radiation via growth factor and EGFR. Active ERK participates in various cellular processes, such as apoptosis, DNA repair, cell cycle, autophagy and senescence. IR, ionizing radiation; GF, growth factor; EGF, epidermal GF; MEK1/2, mitogen-activated protein kinase 1/2; ERK, extracellular signal-regulated kinase 1/2; EGFR, epidermal growth factor receptor.

Text mining of the figure suggests these Homo sapiens genes: BID, ATR, WEE1, CCND1, ERCC1, XRCC1, BNIP3, ATM, EGF
Text mining of the figure suggests these Mus musculus genes: ras, Bid, Atr, Wee1, Ccnd1, Ercc1, Xrcc1, Bnip3, Atm, pk, Egf
